Osteopontin signaling
Homo sapiens pathway, WikiPathways WP1434
Classified as: signaling pathway pertinent to development; signaling pathway

Study of regulation of promatrix metalloproteinase-9 (MMP-9) by osteopontin (OPN) through IKK signaling pathway.


Proteins on this pathway have targeted assays available via the CPTAC Assay Portal.

How the pathway is wired (the order is not curated; it follows the arrows of the diagram):
1. SPP1 leads to ITGAV:ITGB3 complex
2. ITGAV:ITGB3 complex leads to NIK (MAP3K14)
3. NIK (MAP3K14) leads to P (MEK1 (MAP2K1))
4. NIK (MAP3K14) leads to NIK (MAP3K14)
5. P (MEK1 (MAP2K1)) leads to P (ERK2 (MAPK1), ERK1 (MAPK3))
6. P (ERK2 (MAPK1), ERK1 (MAPK3)) leads to IkBa; P (RELA, NFKB1)
7. IkBa; P (RELA, NFKB1) leads to (RELA, NFKB1)
8. (RELA, NFKB1) leads to (NFKB1, RELA)
9. (NFKB1, RELA) leads to Pro - MMP-9
10. (NFKB1, RELA) leads to PLAU
11. Pro - MMP-9 leads to MMP-9 (MMP9)
12. NIK (MAP3K14) leads to IkBa

Also drawn, without a connecting line: IkBa (RELA, NFKB1)

Members (13): RELA, CHUK, PLAU, MAPK1, IKBKB, MAP2K1, NFKB1, MAP3K14, ITGAV, ITGB3, MMP9, SPP1, MAPK3

Diagram labels: IkBa degradation; MMP-9 mRNA; uPA mRNA
References:
- Das R et al. (2005) Osteopontin: it's role in regulation of cell motility and nuclear factor kappa B-mediated urokinase type plasminogen activator expression. IUBMB Life. PMID 16012053